Text mining of the figure suggests these Homo sapiens genes: FABP4, ACSL1, ACSL4, EHHADH, FDFT1, HMGCS2, DHCR24, CYP46A1, CYP7B1, CYP7A1, AKR1D1

Caption: Metabolic pathway of DEGs related to lipid metabolism in the liver by DNA microarray analysis. DNA microarray analysis in the liver of mice fed a normal or MSx-supplemented diet was performed. DEGs annotated with GO terms of GO: 0006955 steroid metabolic process and GO: 0006954 fatty acid metabolic process are shown in an integrated metabolic pathway
Paper: A maple syrup extract alters lipid metabolism in obese type 2 diabetic model mice. Tsudoi Toyoda, et al. Nutr Metab (Lond). 2019;16:84. PMC6894227, F1
Pathway figure: Metabolic pathway of DEGs related to lipid metabolism in the liver by DNA microarray analysis
